# Serine palmitoyltransferase complex, SPTLC1-SPTLC2-SPTSSA variant
Organism: Homo sapiens
Complex Portal accession: CPX-6663
Also called: SPT complex; Serine C-palmitoyltransferase complex
Assembly: Heterohexamer

Catalyzes the first, rate-limiting step of the sphingolipid synthesis pathway, driving the condensation of L-serine and acyl-CoA thioester substrates to form 3-dehydrosphinganinium (CHEBI:58299). The SPTLC1-SPTLC2-SPTSSA complex shows a strong preference for a C16-CoA substrate, typically palmitoyl-CoA.

Properties: The cytosolic regions of SPTLC1 and SPTLC2 interact to form a heterodimer which further assembles into a dimer-of-dimers. SPTSSA then interacts with SPTLC2 via its cytosolic interfacial helix and appears to promote the catalytic activity of the complex by stabilizing SPTLC2. The side chain of SPTSSA Met-28 protrudes into and seals the substrate-binding tunnel formed mainly by SPTLC2. Binding of any substrates longer than a C16-CoA would be energetically disfavoured due to steric clashes with Met-28. The pyridoxal 5'-phosphate (PLP) molecules bind primarily to SPTLC2 residues, where the amine group of L-serine attacks and displaces the lysine bound to PLP indicating that SPTLC2 is the catalytic subunit of the enzyme complex.

Gene Ontology: endoplasmic reticulum membrane (GO:0005789); serine C-palmitoyltransferase activity (GO:0004758); serine C-palmitoyltransferase complex (GO:0017059); sphingosine biosynthetic process (GO:0046512)

Components:
1. pyridoxal 5'-phosphate(2-) (CHEBI:597326), 2 copies
2. SPTLC1 (Serine palmitoyltransferase 1, UniProt O15269), 2 copies
3. SPTLC2 (Serine palmitoyltransferase 2, UniProt O15270), 2 copies
4. SPTSSA (Serine palmitoyltransferase small subunit A, UniProt Q969W0), 2 copies

Disease: Hereditary sensory neuropathy type I (HSN I) [MONDO:0018213]: a slowly progressive neurological disorder characterised by prominent predominantly distal sensory loss, autonomic disturbances, autosomal dominant inheritance, and juvenile or adulthood disease onset.
EC: 2.3.1.50
Rhea reactions: RHEA:14761
Reactome: R-HSA-428140
PDB structures: 7K0I
EMDB maps: EMD-22598
Evidence: physical interaction evidence used in manual assertion (ECO:0000353); intact:EBI-26963993
References: PMID 33558761, PMID 19416851